CPT1C (Homo sapiens): relations recorded in KEGG
These relations were computed from reaction records, so a cited paper may support only one of the underlying steps.

CPT1C catalyses a step that follows the step catalysed by AANAT [PMID 44, 3955080, 7551818, 7977144, 8214594, 8491807 and 31 more]; ACAA1; ACOT12 [PMID 44, 3955080, 6109001, 7551818, 7977144, 8214594 and 31 more]; ACOT2 [PMID 16940157]; ACOT4 [PMID 16940157]; ACSM5; ACSS2 [PMID 10843999, 12623130, 20056909]; AKR1B10; ALAS1 [PMID 2095458]; ALAS2 [PMID 2095458]; ALDH6A1; ASAH1; AWAT2; BAAT [PMID 44, 1988962, 3955080, 7551818, 7977144, 8214594 and 42 more]; CERS1 [PMID 9872981]; CES5A; CHAT [PMID 44, 3955080, 7551818, 7977144, 8214594, 8491807 and 29 more]; COASY [PMID 44, 3955080, 7551818, 7977144, 8214594, 8491807 and 29 more]; DLAT [PMID 2198287]; DLD; DLST; ELOVL6 [PMID 6361812, 8132483, 11567032, 14598172, 18175080, 20591710]; GCAT; GNPAT [PMID 44, 3955080, 7551818, 7977144, 8214594, 8491807 and 30 more]; GNPNAT1 [PMID 44, 3955080, 7551818, 7977144, 8214594, 8491807 and 28 more].
CPT1C catalyses a step that follows the step catalysed by GPAT3; HGSNAT; HIBCH [PMID 44, 3955080, 7551818, 7977144, 8214594, 8491807 and 30 more]; JMJD7-PLA2G4B; LPCAT2; LPCAT3; LPCAT4; LPGAT1 [PMID 6361812, 8132483, 14598172, 18175080, 20591710]; MBOAT1; MBOAT7 [PMID 6361812, 8132483, 14598172, 18175080, 20591710]; NAGS [PMID 7126172]; NAT1; NAT2; OGDH; OGDHL; PAFAH2; PDHB; PIGW [PMID 44, 3955080, 7551818, 7977144, 8214594, 8491807 and 29 more]; PLA2G10; PLA2G12A; PLA2G12B; PLA2G1B; PLA2G2A; PLA2G2C; PLA2G2D.
CPT1C catalyses a step that follows the step catalysed by PLA2G2E; PLA2G2F; PLA2G3; PLA2G4A; PLA2G4B; PLA2G4E; PLA2G5; PLA2G6; PLB1; PPT1; SAT2 [PMID 44, 3955080, 7551818, 7977144, 8214594, 8491807 and 29 more]; SCP2; SLC27A5 [PMID 16357361, 16868315, 17495600, 17901542]; SOAT1 [PMID 44, 3955080, 7551818, 7977144, 8214594, 8407899 and 32 more]; SPTLC1 [PMID 44, 3955080, 7551818, 7977144, 8214594, 8491807 and 29 more]; SUCLA2; SUCLG1; SUCLG2; TAFAZZIN [PMID 6361812, 8132483, 14598172, 18175080, 20591710].
CPT1C catalyses a step that precedes the step catalysed by AACS [PMID 44, 1988962, 3955080, 7551818, 7977144, 8214594 and 32 more]; AANAT; AASDHPPT; ACAA1 [PMID 6766863, 11330072]; ACOT2; ACSM5; ACSS2 [PMID 44, 1988962, 3955080, 7551818, 7977144, 8214594 and 32 more]; AKR1B10; ALAS1; ALAS2; ALDH6A1 [PMID 1527093, 10947204]; ASAH1; AWAT2; BAAT [PMID 44, 1988962, 3955080, 7551818, 7977144, 8214594 and 42 more]; CERS1; CES5A; COASY; DLAT; DLD [PMID 2365818, 3718468, 9621512]; DLST; ELOVL6 [PMID 44, 3955080, 6361812, 7551818, 7977144, 8132483 and 31 more]; GCAT; GPAT3; HIBCH; JMJD7-PLA2G4B.
CPT1C catalyses a step that precedes the step catalysed by LPCAT2; LPCAT4; NAGS; OGDH; OGDHL; PAFAH2; PDHB; PIGW; PLA2G10; PLA2G12A; PLA2G12B; PLA2G1B; PLA2G2A; PLA2G2C; PLA2G2D; PLA2G2E; PLA2G2F; PLA2G3; PLA2G4A; PLA2G4B; PLA2G4E; PLA2G5; PLA2G6; PLB1; PPT1.
CPT1C catalyses a step that precedes the step catalysed by SAT2; SCP2 [PMID 10706581]; SLC27A5 [PMID 44, 1988962, 3955080, 7551818, 7977144, 8214594 and 34 more]; SOAT1 [PMID 9020103, 9857049]; SPTLC1; SUCLA2; SUCLG1; SUCLG2.